Clarithromycin (cpd04255) in ModelSEED biochemistry

formula C38H70NO13, charge 1, mass 748.0; SMILES CC[C@H]1OC(=O)[C@H](C)[C@@H](O[C@H]2C[C@@](C)(OC)[C@@H](O)[C@H](C)O2)[C@H](C)[C@@H](O[C@@H]2O[C@H](C)C[C@H]([NH+](C)C)[C@H]2O)[C@](C)(OC)C[C@@H](C)C(=O)[C@H](C)[C@@H](O)[C@]1(C)O; InChIKey AGOYDEPGAOXOCK-KCBOHYOISA-O

KEGG C06912; MetaCyc CPD-13809

Formed in:
- H2O [inside] + ATP [inside] + Clarithromycin [inside] => ADP [inside] + Phosphate [inside] + H+ [inside] + Clarithromycin [outside] (rxn18760, EC 3.6.3.44)